Left side:
- a 1,2-diacyl-sn-glycero-3-phospho-(1'-sn-glycerol) [1,2-diacyl-sn-glycero-3-phospho-(1'-sn-glycerol)(1−)]: CHEBI:64716; formula C8H12O10PR2, charge -1; SMILES *C(=O)OC[C@H](COP(=O)([O-])OC[C@@H](O)CO)OC(*)=O
- NAD(+) [NAD(1−)]: CHEBI:57540; formula C21H26N7O14P2, charge -1; SMILES NC(=O)c1ccc[n+]([C@@H]2O[C@H](COP(=O)([O-])OP(=O)([O-])OC[C@H]3O[C@@H](n4cnc5c(N)ncnc54)[C@H](O)[C@@H]3O)[C@@H](O)[C@H]2O)c1
Right side:
- a 1,2-diacyl-sn-glycero-3-phospho-(1'-sn-glycerone) [1,2-diacyl-sn-glycero-3-phospho-(1'-sn-glycerone)(1−)]: CHEBI:231792; formula C8H10O10PR2, charge -1; SMILES *C(=O)OC[C@H](COP(=O)([O-])OCC(=O)CO)OC(*)=O
- NADH [NADH(2−)]: CHEBI:57945; formula C21H27N7O14P2, charge -2; SMILES NC(=O)C1=CN([C@@H]2O[C@H](COP(=O)([O-])OP(=O)([O-])OC[C@H]3O[C@@H](n4cnc5c(N)ncnc54)[C@H](O)[C@@H]3O)[C@@H](O)[C@H]2O)C=CC1
- H(+) [hydron]: CHEBI:15378; formula H, charge 1; SMILES [H+]
Reaction SMILES (left to right): *C(=O)OC[C@H](COP(=O)([O-])OC[C@@H](O)CO)OC(*)=O.NC(=O)C1=CC=C[N+]([C@@H]2O[C@H](COP(=O)([O-])OP(=O)([O-])OC[C@H]3O[C@@H](N4C=NC5=C4N=CN=C5N)[C@H](O)[C@@H]3O)[C@@H](O)[C@H]2O)=C1>>*C(=O)OC[C@H](COP(=O)([O-])OCC(=O)CO)OC(*)=O.NC(=O)C1=CN([C@@H]2O[C@H](COP(=O)([O-])OP(=O)([O-])OC[C@H]3O[C@@H](N4C=NC5=C4N=CN=C5N)[C@H](O)[C@@H]3O)[C@@H](O)[C@H]2O)C=CC1.[H+]
Status: approved, chemically balanced.

Literature: PMID:26338420

These participants make up RHEA:81099: a 1,2-diacyl-sn-glycero-3-phospho-(1'-sn-glycerol) + NAD(+) = a 1,2-diacyl-sn-glycero-3-phospho-(1'-sn-glycerone) + NADH + H(+)
Gene Ontology function: GO:0160242 phosphatidylglycerol dehydrogenase (NAD+) activity
